caffeine degradation II

4 reactions in ModelSEED biochemistry, ordered through shared intermediates.

1. RXN-11548.c (rxn21930): Caffeine => 1,3,7-Trimethyluric acid
2. RXN-11549.c (rxn21931): 1,3,7-Trimethyluric acid + Methylated-methyl-acceptors <=> H+ + 1,3,7,9-tetramethylurate + Demethylated-methyl-acceptors
3. RXN-11550.c (rxn21933): 1,3,7,9-tetramethylurate => O(2),1,7,9-tetramethylurate. dG'0 -17.0 +/- 0.4 kcal/mol (eQuilibrator)
4. RXN-11551.c (rxn21934): H+ + O(2),1,7,9-tetramethylurate + Demethylated-methyl-acceptors <=> O(2),1,9-trimethylurate + Methylated-methyl-acceptors

Classes: Caffeine Degradation; Alkaloid Degradation; Nitrogen Containing Secondary Compound Degradation; Secondary Metabolite Degradation; Degradation/Utilization/Assimilation